# dTDP-L-4-oxovancosamine
KEGG compound C12320

[Properties]
- Formula: C17H27N3O13P2
- Exact mass: 543.1019
- Mol weight: 543.36

[Reactions]
- dTDP-3-amino-2,3,6-trideoxy-C-methyl-D-erythro-hexopyranos-4-ulose <=> dTDP-L-4-oxovancosamine (R06628, EC 5.1.3.-)
- dTDP-L-4-oxovancosamine + NADPH + H+ <=> dTDP-L-epivancosamine + NADP+ (R06629)
- dTDP-L-4-oxovancosamine <=> dTDP-L-vancosamine (R06630)

[Pathways]
- Biosynthesis of vancomycin group antibiotics (map01055)
- Metabolic pathways (map01100)
- Biosynthesis of secondary metabolites (map01110)
- Biosynthesis of nucleotide sugars (map01250)

[Cross-references]
- PubChem: 582710
- ChEBI: 32334
- J-GLOBAL: J2.781.744K
